# T-box(Ser) regulon

Organism: Staphylococcus capitis SK14
Source: RegPrecise 3
Regulator type: RNA regulatory element
Size: 1 genes in 1 operons
Method: comparative genomics reconstruction; positions are relative to the first gene's start codon

Regulated operons:
Operon serS
  Element: CATTGTTCGTAGGCT... at -294 (score 89.7)
  serS (STACA0001_1367): Seryl-tRNA synthetase (EC 6.1.1.11)

Biological process: Amino acid metabolism
Effector: Ser-tRNA
Regulator family: RF00230
Regulog: T-box(Ser) - Staphylococcaceae
